EC 2.1.1.B74: apigenin 7-O-methyltransferase (BRENDA)
Reaction: S-adenosyl-L-methionine + 5,7,4'-trihydroxyflavone = S-adenosyl-L-homocysteine + 5,4'-dihydroxy-7-methoxyflavone
Class: Transferases > Transferring one-carbon groups > Methyltransferases
Synonyms: F1-OMT, flavone 7-O-methyltransferase, flavonoid 7-O-methyltransferase, flavonoid 7-OMT, POMT-7, POMT7
MetaCyc pathways: salvigenin biosynthesis

Protein in Hordeum vulgare: Q43771 (inoculated with the pathogenic fungus Blumeria graminis) [Christensen 1998]
Natural substrates and products in Hordeum vulgare: S-adenosyl-L-methionine + 5,7,4'-trihydroxyflavone -> S-adenosyl-L-homocysteine + 5,4'-dihydroxy-7-methoxyflavone (i.e. apigenin. The product genkwanin exhibits a stronger inhibitory effect on the germination of spores from pathogenic fungi as compared to the effect of apigenin; product: i.e. genkwanin) [Christensen 1998]
Substrates and products in Hordeum vulgare: S-adenosyl-L-methionine + 3',4',5,7-tetrahydroxyflavanone -> S-adenosyl-L-homocysteine + 3',4',5-trihydroxy-7-methoxyflavanone (i.e. eriodictyol, about 10% of the activity with 5,7,4'-trihydroxyflavone (i.e. apigenin)) [Christensen 1998]; S-adenosyl-L-methionine + 3,4',5,7-tetrahydroxyflavanone -> S-adenosyl-L-homocysteine + 3,4',5-trihydroxy-7-methoxyflavanone (i.e. kaempferol, about 15% of the activity with 5,7,4'-trihydroxyflavone (i.e. apigenin)) [Christensen 1998]; S-adenosyl-L-methionine + 5,7,3',4'-tetrahydroxyflavone -> S-adenosyl-L-homocysteine + 7-methoxy-5,3',4'-tetrahydroxyflavone (i.e. luteolin, about 15% of the activity with 5,7,4'-trihydroxyflavone (i.e. apigenin)) [Christensen 1998]; S-adenosyl-L-methionine + 5,7,4'-trihydroxyflavanone -> S-adenosyl-L-homocysteine + 5,4'-dihydroxy-7-methoxyflavanone (i.e. naringenin, about 30% of the activity with 5,7,4'-trihydroxyflavone (i.e. apigenin); product: i.e. sakuranetin) [Christensen 1998]; S-adenosyl-L-methionine + 5,7,4'-trihydroxyflavone -> S-adenosyl-L-homocysteine + 5,4'-dihydroxy-7-methoxyflavone (i.e. apigenin, sequential bi-bi mechanism; product: i.e. genkwanin) [Christensen 1998]
KM in Hordeum vulgare: 0.0046 mM for 5,7,4'-trihydroxyflavone (pH 7.8, 20°C) [Christensen 1998]; 0.0109 mM for S-adenosyl-L-methionine (pH 7.8, 20°C) [Christensen 1998]
Source tissue in Hordeum vulgare: kernel [Christensen 1998]; leaf (expressed in barley leaves in response to attack by the pathogenic fungus Blumeria graminis. NOt detected in healthy plants) [Christensen 1998]
Subunits in Hordeum vulgare: x * 42300, calculated from sequence [Christensen 1998]
Molecular weight in Hordeum vulgare: 42300 Da (calculated from sequence) [Christensen 1998]
pH optimum in Hordeum vulgare: 7.8 (assay at) [Christensen 1998]
Temperature optimum in Hordeum vulgare: 20 °C (assay at) [Christensen 1998]
Cloning in Hordeum vulgare: expression in Escherichia coli [Christensen 1998]
Names used in Hordeum vulgare: F1-OMT [Christensen 1998]; flavonoid 7-O-methyltransferase (ambiguous) [Christensen 1998]; flavonoid 7-OMT (ambiguous) [Christensen 1998]

Protein in Populus deltoides: gene POMT-7 [Jeon 2009, Lee 2015]
Natural substrates and products in Populus deltoides: S-adenosyl-L-methionine + apigenin -> S-adenosyl-L-homocysteine + 7-O-methylapigenin (product: i.e. genkwanin) [Jeon 2009, Lee 2015]
Cofactors in Populus deltoides: S-adenosyl-L-methionine [Jeon 2009, Lee 2015]
Function in Populus deltoides: metabolism (the enzyme catalyzes the last step in genkwanin biosynthesis from tyrosine) [Lee 2015]
Variants in Populus deltoides: coexpression of the apigenin 7-O-methyltransferase with tyrosine ammonia lyase, 4-coumaroyl coenzyme A ligase, chalcone synthase, chalcone isomerase,and flavone synthase to resonstitute genkwanin production from tyrosine in transformed Escherichia coli with modulated tyrosine content, method, overview [Lee 2015]
pH optimum in Populus deltoides: 6 (recombinant enzyme) [Jeon 2009]
Temperature optimum in Populus deltoides: 28 °C (assay at) [Jeon 2009]
Cloning in Populus deltoides: gene POMT-7, recombinant expression of His-tagged enzyme in Escherichia coli [Jeon 2009]; recombinant expression of tagged enzyme in Escherichia coli, coexpression with tyrosine ammonia lyase, 4-coumaroyl coenzyme A ligase, chalcone synthase, chalcone isomerase, flavone synthase, and apigenin 7-O-methyltransferase to resonstitute genkwanin production from tyrosine in transformed Escherichia coli, method, overview [Lee 2015]
Names used in Populus deltoides: flavone 7-O-methyltransferase [Jeon 2009]; POMT-7 [Jeon 2009, Lee 2015]; flavonoid 7-O-methyltransferase [Lee 2015]; POMT7 [Lee 2015]

Protein in Ocimum basilicum: FOMT1 (K0I977) [Berim 2018]
Substrates and products in Ocimum basilicum: S-adenosyl-L-methionine + apigenin -> S-adenosyl-L-homocysteine + genkwanin [Berim 2018]
Cloning in Ocimum basilicum: expression in Saccharomyces cerevisiae [Berim 2018]
Application in Ocimum basilicum: synthesis (expression together with basil flavonoid 6-hydroxylase encoded by CYP82D33 and further ethyltransferases in Saccharomyces cerevisiae to produce 8- and/or 6-substituted, methoxylated flavones from their natural precursor apigenin. The yeast cells produce substantial amounts of 6-hydroxylated, methylated derivatives of naringenin and luteolin while the corresponding derivatives of flavonol kaempferol are only detected in trace amounts. The substrate specificity of both the hydroxylases and the flavonoid O-methyltransferases is limiting yields obtained with alternative substrates) [Berim 2018]
Names used in Ocimum basilicum: F7OMT [Berim 2018]

References:
[Christensen 1998] Christensen, A.B.; Gregersen, P.L.; Olsen, C.E.; Collinge, D.B. A flavonoid 7-O-methyltransferase is expressed in barley leaves in response to pathogen attack (1998), Plant Mol. Biol., 36, 219-227.
[Jeon 2009] Jeon, Y.M.; Kim, B.G.; Ahn, J.H. Biological synthesis of 7-O-methyl Apigenin from naringenin using escherichia coli expressing two genes (2009), J. Microbiol. Biotechnol., 19, 491-494.
[Lee 2015] Lee, H.; Kim, B.; Kim, M.; Ahn, J. Biosynthesis of two flavones, apigenin and genkwanin, in Escherichia coli (2015), J. Microbiol. Biotechnol., 25, 1442-1448.
[Berim 2018] Berim, A.; Gang, D.R. Production of methoxylated flavonoids in yeast using ring A hydroxylases and flavonoid O-methyltransferases from sweet basil (2018), Appl. Microbiol. Biotechnol., 102, 5585-5598 .